Organism: Methanococcus maripaludis (strain C7 / ATCC BAA-1331)

Sub-pathway: L-histidine from 5-phospho-alpha-D-ribose 1-diphosphate
Step 1 of 9: ATP phosphoribosyltransferase, gene hisG (MmarC7_0194), UniProt A6VFN8, EC 2.4.2.17
  1-(5-phospho-beta-D-ribosyl)-ATP + diphosphate = 5-phospho-alpha-D-ribose 1-diphosphate + ATP [RHEA:18473]
  Cofactors: Mg(2+)
  Regulation: Feedback inhibited by histidine.
  Location: Cytoplasm
  Evidence for the pathway: by sequence model
Step 2 of 9: Phosphoribosyl-ATP pyrophosphatase, gene hisE (MmarC7_1048), UniProt A6VI38, EC 3.6.1.31
  1-(5-phospho-beta-D-ribosyl)-ATP + H2O = 1-(5-phospho-beta-D-ribosyl)-5'-AMP + diphosphate + H(+) [RHEA:22828]
  Location: Cytoplasm
  Evidence for the pathway: by sequence model
Step 3 of 9: Phosphoribosyl-AMP cyclohydrolase, gene hisI (MmarC7_1283), UniProt A6VIS0, EC 3.5.4.19
  1-(5-phospho-beta-D-ribosyl)-5'-AMP + H2O = 1-(5-phospho-beta-D-ribosyl)-5-[(5-phospho-beta-D-ribosylamino)methylideneamino]imidazole-4-carboxamide [RHEA:20049]
  Cofactors: Mg(2+), Zn(2+)
  Location: Cytoplasm
  Function: Catalyzes the hydrolysis of the adenine ring of phosphoribosyl-AMP.
  Evidence for the pathway: by sequence model
Step 4 of 9: 1-(5-phosphoribosyl)-5-[(5-phosphoribosylamino)methylideneamino] imidazole-4-carboxamide isomerase, gene hisA (MmarC7_1415), UniProt A6VJ52, EC 5.3.1.16
  1-(5-phospho-beta-D-ribosyl)-5-[(5-phospho-beta-D-ribosylamino)methylideneamino]imidazole-4-carboxamide = 5-[(5-phospho-1-deoxy-D-ribulos-1-ylimino)methylamino]-1-(5-phospho-beta-D-ribosyl)imidazole-4-carboxamide [RHEA:15469]
  Location: Cytoplasm
  Evidence for the pathway: by sequence model
Step 5 of 9: Imidazole glycerol phosphate synthase subunit HisF, gene hisF (MmarC7_0997), UniProt A6VHY8, EC 4.3.2.10
  5-[(5-phospho-1-deoxy-D-ribulos-1-ylimino)methylamino]-1-(5-phospho-beta-D-ribosyl)imidazole-4-carboxamide + L-glutamine = D-erythro-1-(imidazol-4-yl)glycerol 3-phosphate + 5-amino-1-(5-phospho-beta-D-ribosyl)imidazole-4-carboxamide + L-glutamate + H(+) [RHEA:24793]
  Location: Cytoplasm
  Evidence for the pathway: by sequence model
Step 6 of 9: Imidazoleglycerol-phosphate dehydratase, gene hisB (MmarC7_1567), UniProt A6VJJ9, EC 4.2.1.19
  D-erythro-1-(imidazol-4-yl)glycerol 3-phosphate = 3-(imidazol-4-yl)-2-oxopropyl phosphate + H2O [RHEA:11040]
  Location: Cytoplasm
  Evidence for the pathway: by sequence model
Step 7 of 9: Histidinol-phosphate aminotransferase, gene hisC (MmarC7_0463), UniProt A6VGF6, EC 2.6.1.9
  L-histidinol phosphate + 2-oxoglutarate = 3-(imidazol-4-yl)-2-oxopropyl phosphate + L-glutamate [RHEA:23744]
  Cofactors: pyridoxal 5'-phosphate
  Evidence for the pathway: by sequence model

Pathway: L-histidine biosynthesis (amino-acid biosynthesis) in Methanococcus maripaludis (strain C7 / ATCC BAA-1331).
